Zhang2009 - Genome-scale metabolic network of Thermotoga maritima (BioModels MODEL1507180048): genome-scale metabolic model of Thermotoga maritima
Zhang2009 - Genome-scale metabolic network of Thermotoga maritima
This model is described in the article:
Three-dimensional structural view of the central metabolic network of Thermotoga maritima.
Zhang Y, Thiele I, Weekes D, Li Z, Jaroszewski L, Ginalski K, Deacon AM, Wooley J, Lesley SA, Wilson IA, Palsson B, Osterman A, Godzik A.
Science 2009 Sep; 325(5947): 1544-1549
Metabolic pathways have traditionally been described in terms of biochemical reactions and metabolites. With the use of structural genomics and systems biology, we generated a three-dimensional reconstruction of the central metabolic network of the bacterium Thermotoga maritima. The network encompassed 478 proteins, of which 120 were determined by experiment and 358 were modeled. Structural analysis revealed that proteins forming the network are dominated by a small number (only 182) of basic shapes (folds) performing diverse but mostly related functions. Most of these folds are already present in the essential core (approximately 30%) of the network, and its expansion by nonessential proteins is achieved with relatively few additional folds. Thus, integration of structural data with networks analysis generates insight into the function, mechanism, and evolution of biological networks.

The model has 645 reactions, 565 metabolites and 479 genes. Metabolites by compartment: cytoplasm 492, extracellular 73.

Subsystems (reactions, genes):
- Reactions with no subsystem: 495, 364
- Exchange and demand reactions: 82, 0
- Transport reactions: 68, 118

Biomass reaction Biomass Thermotoga - values taken from iJR904: 0.05 5-Methyltetrahydrofolate + 0.003495 Thermotoga maritima glycolipid 1 + 0.003495 Thermotoga maritima glycolipid 2 + 5e-05 Acetyl-CoA + 0.488 L-Alanine + 0.001 AMP + 0.281 L-Arginine + 0.458 L-Aspartate + 45.7318 ATP + 6e-06 Coenzyme A + 0.126 CTP + 0.087 L-Cysteine + 0.0247 dATP + 0.0254 dCTP + 0.0254 dGTP + 0.001398 13,14-Dimethyloctacosanedioic acid ACP (C30:0 ACP) + 0.001398 15,16-Dimethyltriacontanedioic acid ACP (C32:0 ACP) + 0.0247 dTTP + 1e-05 Flavin adenine dinucleotide oxidized + 0.25 L-Glutamine + 0.25 L-Glutamate + 0.582 Glycine + 0.154 Glycogen + 0.203 GTP + 45.5608 H2O + 0.09 L-Histidine + 0.276 L-Isoleucine + 0.428 L-Leucine + 0.326 L-Lysine + 0.146 L-Methionine + 0.00215 Nicotinamide adenine dinucleotide + 5e-05 Nicotinamide adenine dinucleotide - reduced + 0.00013 Nicotinamide adenine dinucleotide phosphate + 0.0004 Nicotinamide adenine dinucleotide phosphate - reduced + 0.001398 1,2-dihexadecanoyl-sn-glycerol 3-phosphate + 0.0276 Peptidoglycan subunit of Thermotoga maritima + 0.001398 Phosphatidylglycerophosphate (dihexadecanoyl, n-C16:0) + 0.176 L-Phenylalanine + 0.21 L-Proline + 0.035 Putrescine + 0.205 L-Serine + 0.007 Spermidine + 3e-06 Succinyl-CoA + 0.241 L-Threonine + 0.054 L-Tryptophan + 0.131 L-Tyrosine + 0.001398 Undecaprenyl diphosphate + 0.136 UTP + 0.402 L-Valine => 45.5608 ADP + 45.5603 H+ + 45.5628 Phosphate + 0.7302 Diphosphate